Pathway figure: Proposed combined CBD and AT antinociception
Paper: Assessing Dose- and Sex-Dependent Antinociceptive Effects of Cannabidiol and Amitriptyline, Alone and in Combination, and Exploring Mechanism of Action Involving Serotonin 1A Receptors. Robert C. Barnes, et al. J Pharmacol Exp Ther. 2024 Feb;388(2). PMC10801786, F9
Candidate Homo sapiens genes, from OCR of the figure and alias matching: SLC6A4, HTR1A, CA5A, CAV2, CAV1, CAV3, HSPG2, PLCE1, PLCZ1, PLCB1, PLCB2, PLCB3, PLCB4, PLCD1, PLCD3, PLCD4, PLCG1, PLCG2, NLRP3, IKZF3, MAPK3, MAPK1, CAMP

Caption: Mechanism of proposed combined CBD and AT antinociception. CBD acts as a positive allosteric modulator at 5-HT1A receptors, which are Gi/o coupled receptors located both as presynaptic autoreceptors and postsynaptic heteroreceptors. These receptors are associated with enhanced potassium conductance, depressed calcium conductance, inhibition of PLCβ, inhibition of adenylyl cyclase, and indirect alteration of the extracellular signal-regulated kinase 1/2 signaling pathway. The autoreceptor attenuates release of serotonin while activation of the heteroreceptor is associated with analgesic and anti-depressive effects. AT is associated with, among other effects, inhibition of the serotonin reuptake transporter to increase synaptic serotonin. The use of AT with CBD offsets the attenuation of serotonin release by 5-HT1A autoreceptors to allow for enhanced synaptic serotonin acting at 5-HT1A postsynaptic heteroreceptors that have been enhanced by CBD’s actions as a positive allosteric modulator. Created with BioRender.com
